Cytidine
KEGG compound C00475

Properties
  Formula: C9H13N3O5
  Exact mass: 243.0855
  Mol weight: 243.22

Reactions
  CMP + H2O <=> Cytidine + Orthophosphate (R00511, EC 3.1.3.5, 3.1.3.91)
  ATP + Cytidine <=> ADP + CMP (R00513, EC 2.7.1.213, 2.7.1.48)
  GTP + Cytidine <=> GDP + CMP (R00517, EC 2.7.1.48)
  Cytidine + H2O <=> Uridine + Ammonia (R01878, EC 3.5.4.5)
  Cytidine + H2O <=> Cytosine + D-Ribose (R02137, EC 3.2.2.8)
  Cytidine + Orthophosphate <=> Cytosine + alpha-D-Ribose 1-phosphate (R02296, EC 2.4.2.2)
  3'-CMP + H2O <=> Cytidine + Orthophosphate (R02370, EC 3.1.3.6)
  N4-Acetylcytidine + H2O <=> Cytidine + Acetate (R12635, EC 3.5.1.135)

Pathways
  Pyrimidine metabolism (map00240)
  Metabolic pathways (map01100)
  Nucleotide metabolism (map01232)
  ABC transporters (map02010)

Networks
  Lysosome (nt06551)

Classification
  Compounds with biological roles > Nucleic acids > Nucleosides > Ribonucleosides

Comment
  Same as: D07769

Cross-references
  CAS: 65-46-3
  PubChem: 3758
  ChEBI: 17562
  KNApSAcK: C00042440
  PDB-CCD: CTN[PDBj]
  NIKKAJI: J4.837B
